Organism: Homo sapiens

Ligands in cell-cell communication lists:
- (-)-Morphine: listed by MetaLinksDB; metabolite binding; score 382
- 2-Aminoacetophenone: listed by MetaLinksDB; metabolite binding; score 306
- 2-Arachidonyl Glycerol ether: listed by MetaLinksDB; metabolite binding; score 205
- 2-Phenylethanol: listed by MetaLinksDB; metabolite activation; metabolite binding; score 855
- 3-Methoxytyramine: listed by MEBOCOST; metabolite receptor; PMID 22483291
- ADCYAP1 (Pituitary adenylate cyclase-activating polypeptide): listed by NicheNet v1; predicted
- ADM (Pro-adrenomedullin): listed by NicheNet v1; predicted
- ADM2 (Protein ADM2): listed by NicheNet v1; predicted
- AVP (Vasopressin-neurophysin 2-copeptin): listed by NicheNet v1; predicted
- Acetaldehyde: listed by MetaLinksDB; metabolite binding; score 322
- Adenosine: listed by MetaLinksDB; metabolite binding; score 921
- Alfentanil: listed by MetaLinksDB; metabolite binding; score 273
- Amitriptyline: listed by MetaLinksDB; metabolite binding; score 286
- Amoxapine: listed by MetaLinksDB; metabolite binding; score 214
- Amphetamine: listed by MetaLinksDB; metabolite binding; score 867; score 981; metabolite activation
- Anandamide: listed by MetaLinksDB; metabolite binding; score 211
- CALCA (Calcitonin gene-related peptide 1): listed by NicheNet v1; predicted
- CALCB (Calcitonin gene-related peptide 2): listed by NicheNet v1; predicted
- CGA (Glycoprotein hormones alpha chain): listed by NicheNet v1; predicted
- CRH (Corticotropin-releasing hormone): listed by NicheNet v1; predicted
- Carvedilol: listed by MetaLinksDB; metabolite binding; score 274
- Chlorpromazine: listed by MetaLinksDB; metabolite binding; score 267
- Ciprofloxacin: listed by MetaLinksDB; metabolite binding; score 282
- Clenbuterol: listed by MetaLinksDB; metabolite binding; score 276
- Cyclohexylamine: listed by MetaLinksDB; metabolite binding; score 368
- D-Mannose: listed by MetaLinksDB; metabolite binding; score 322
- DDC (Aromatic-L-amino-acid decarboxylase): listed by Pavlicev 2017
- Desipramine: listed by MetaLinksDB; metabolite binding; score 479
- Dopamine: listed by MetaLinksDB; metabolite binding; score 993; metabolite activation
- FSHB (Follitropin subunit beta): listed by NicheNet v1; predicted
- GCG (Pro-glucagon): listed by NicheNet v1; predicted
- GHRH (Somatoliberin): listed by NicheNet v1; predicted
- GIP (Gastric inhibitory polypeptide): listed by NicheNet v1; predicted
- Glycine: listed by MetaLinksDB; metabolite binding; score 283
- Histamine: listed by MetaLinksDB; metabolite binding; score 948; metabolite activation
- IAPP (Islet amyloid polypeptide): listed by NicheNet v1; predicted
- INSL3 (Insulin-like 3): listed by NicheNet v1; predicted
- LHB (Lutropin subunit beta): listed by NicheNet v1; predicted
- Norepinephrine: listed by MetaLinksDB; metabolite binding; score 988; metabolite activation
- Nortriptyline: listed by MetaLinksDB; metabolite binding; score 286
- Oxymetazoline: listed by MetaLinksDB; metabolite binding; score 270
- PA(16:0/16:0): listed by MetaLinksDB; metabolite binding; score 322
- PE(16:0/16:0): listed by MetaLinksDB; metabolite binding; score 322
- POMC (Pro-opiomelanocortin): listed by NicheNet v1; predicted
- PTH (Parathyroid hormone): listed by NicheNet v1; predicted
- PTHLH (Parathyroid hormone-related protein): listed by NicheNet v1; predicted
- Palmitic acid: listed by MetaLinksDB; metabolite binding; score 467; metabolite activation
- Phenylethylamine: listed by MEBOCOST; metabolite receptor
- Polyoxyethylene 40 monostearate: listed by MetaLinksDB; metabolite binding; score 287
- Prazosin: listed by MetaLinksDB; metabolite binding; score 416
- Prostaglandin E1: listed by MetaLinksDB; metabolite binding; score 271
- Prostaglandin E2: listed by MetaLinksDB; metabolite binding; score 928
- RLN1 (Prorelaxin H1): listed by NicheNet v1; predicted
- RLN2 (Prorelaxin H2): listed by NicheNet v1; predicted
- RLN3 (Relaxin-3): listed by NicheNet v1; predicted
- Retinal: listed by MetaLinksDB; metabolite binding; score 322
- SCT (Secretin): listed by NicheNet v1; predicted
- Serotonin: listed by MetaLinksDB; metabolite binding; score 933
- TSHB (Thyrotropin subunit beta): listed by NicheNet v1; predicted
- Tamsulosin: listed by MetaLinksDB; metabolite binding; score 325
- Thioproperazine: listed by MetaLinksDB; metabolite binding; score 275
- Thymidine: listed by MetaLinksDB; metabolite binding; score 205
- Trazodone: listed by MetaLinksDB; metabolite binding; score 209
- Trehalose: listed by MetaLinksDB; metabolite binding; score 322
- Tyramine: listed by MEBOCOST; metabolite receptor
- VIP (VIP peptides): listed by NicheNet v1; predicted
- Valsartan: listed by MetaLinksDB; metabolite binding; score 417; metabolite activation
- b-PEA (made or released through DDC): listed by CellPhoneDB v5; Signaling by Serotonin/Dopamine; ligand-receptor
- beta-Ionone: listed by MetaLinksDB; metabolite binding; score 322

Receptor: TAAR1
Protein name: Trace amine-associated receptor 1